MNXR102092: O-antigen 4 polymerase with very long chain

Reaction: 99 undecaprenyl diphosphate (MNXM1364680) + OA ST (MNXM146598) = 100 Undecaprenyl diphosphate galactose-rhamnose-mannose-abequose (MNXM145572)
Not balanced or not checked.
Compounds:
- undecaprenyl diphosphate (MNXM1364680; chebi:53042), C55H92O7P2, charge 0, SMILES CC(C)=CCCC(C)=CCCC(C)=CCCC(C)=CCCC(C)=CCCC(C)=CCCC(C)=CCCC(C)=CCCC(C)=CCCC(C)=CCCC(C)=CCOP(=O)(O)OP(=O)(O)O
- OA ST (MNXM146598; biggM:OA_ST)
- Undecaprenyl diphosphate galactose-rhamnose-mannose-abequose (MNXM145572; biggM:udcpo4)

The same reaction in each source database:
- BiGG OA4VL_ST (O-antigen 4 polymerase with very long chain): 99 H+ + 99 Undecaprenyl diphosphate + OA ST[p] = 100 Undecaprenyl diphosphate galactose-rhamnose-mannose-abequose
